Relations of Homo sapiens SRRM3 in Comparative Toxicogenomics Database, through Pathway Commons
This database curates links between chemicals and genes. Its gene-to-gene pairs are inferred by rule, often only because both genes are linked to the same chemical, so the cited papers may not show a direct effect.

SRRM3 has its expression controlled by INS [PMID 28628672]; TGFB1 [PMID 30165855].
SRRM3 is affected by 17beta-estradiol [PMID 30165855]; 2-palmitoylglycerol [PMID 37199045]; 3-isobutyl-1-methyl-7H-xanthine [PMID 28628672]; 4,4'-sulfonyldiphenol [PMID 31601247]; Arsenic [PMID 25304211]; aristolochic acid A [PMID 33212167]; benzo[a]pyrene [PMID 27901495, 32234424]; birabresib [PMID 35486664]; bis(2-ethylhexyl) phthalate [PMID 31163220]; bisphenol A [PMID 28628672, 31601247]; bisphenol F [PMID 28628672]; butanal [PMID 26079696]; calcitriol [PMID 21592394]; cisplatin [PMID 27392435]; copper(II) sulfate [PMID 19549813]; dexamethasone [PMID 28628672]; indometacin [PMID 28628672]; pentanal [PMID 26079696]; silicon dioxide [PMID 25895662]; testosterone [PMID 21592394]; triclosan [PMID 30510588]; valproic acid [PMID 17292431, 25979313, 29154799].